# Ornithine aminotransferase (CAR2, YLR438W, UniProt P07991); also called Ornithine--oxo-acid aminotransferase

Organism: Saccharomyces cerevisiae S288C
EC: 2.6.1.13
Location: Cytoplasm
General function: Involved in transaminase activity
Specific function: L-ornithine + a 2-oxo acid = L-glutamate 5- semialdehyde + an L-amino acid

## Reactions
Ornithine + Oxoglutaric acid <=> L-Glutamic acid + l-Glutamic-gamma-semialdehyde
Oxoglutaric acid + Ornithine => L-Glutamic acid + l-Glutamic-gamma-semialdehyde

## Pathways
Glutamate Metabolism (PW002376); Arginine and proline metabolism (ec00330)

## Metabolites
Oxoglutaric acid; L-Glutamic acid; Ornithine; l-Glutamic-gamma-semialdehyde

## Gene Ontology
Function: catalytic activity; transferase activity; binding; transferase activity, transferring nitrogenous groups; transaminase activity; cofactor binding; pyridoxal phosphate binding

## References
PMID 2824201, PMID 9169871, PMID 3036506, PMID 14562106